A mathematical model (Orthohepacivirus hominis; Homo sapiens)

Compartments: Liver (size 1) BTO:0000759

Species
- Healthy Hepatocytes (T): symbol T; initial 3.3246; BTO:0000575
- Infected Hepatocytes (I): symbol I; initial 417520; BTO:0000152; BTO:0000575
- Viral Load (V): symbol V; initial 4.45e+06

Reactions
1. Proliferation of hepatocytes from liver stem cells: (nothing) => Healthy Hepatocytes (T)
   modifier: Infected Hepatocytes (I) (raises the rate)
   rate = compartment * Function_for_Reaction_1(s, I)
2. Proliferation of hepatocytes through cell division: (nothing) => Healthy Hepatocytes (T)
   modifier: Infected Hepatocytes (I) (lowers the rate)
   rate = compartment * Function_for_Reaction_2(T, I, r_T_Tmax)
3. Death of healthy hepatocytes: Healthy Hepatocytes (T) => (nothing)
   rate = compartment * Function_for_Reaction_3(r_T_d, T)
4. Infection of healthy hepatocytes: Healthy Hepatocytes (T) + Viral Load (V) => Infected Hepatocytes (I)
   rate = compartment * beta * T * V
   NCIT:C128320
5. Proliferation of infected hepatocytes: (nothing) => Infected Hepatocytes (I)
   modifier: Healthy Hepatocytes (T) (lowers the rate)
   rate = compartment * Function_for_Reaction_5(R, r_T_Tmax, I, T)
6. Death of infected hepatocytes (1st term): Infected Hepatocytes (I) => (nothing)
   rate = compartment * Function_for_Reaction_6(R, r_T_d, I)
7. Death of Infected Hepatocytes (2nd term): Infected Hepatocytes (I) => (nothing)
   rate = compartment * Function_for_Reaction_7(D, r_T_d, I)
8. Release of the virus: (nothing) => Viral Load (V)
   modifier: Infected Hepatocytes (I) (raises the rate)
   rate = compartment * Function_for_Reaction_8(pstar, I)
   GO:0019076
9. Degradation of the virus: Viral Load (V) => (nothing)
   rate = compartment * c * V

Functions
- Function_for_Reaction_1(s, I) = s * I
- Function_for_Reaction_2(T, I, r_T_Tmax) = r_T_Tmax * T / (T + I)
- Function_for_Reaction_3(r_T_d, T) = r_T_d * T
- Function_for_Reaction_5(R, r_T_Tmax, I, T) = 1 / (1 + R) * r_T_Tmax * I / (T + I)
- Function_for_Reaction_6(R, r_T_d, I) = 1 / (1 + R) * r_T_d * I
- Function_for_Reaction_7(D, r_T_d, I) = D * r_T_d * I
- Function_for_Reaction_8(pstar, I) = pstar * I

Parameters
s = 0.1178; r_T_Tmax = 10645; r_T_d = 0.0019927; R = 30.078; D = 58.954; beta (beta*) = 8.3376e-09; pstar = 203.96; c = 17.908

This is Aston2018 - Dynamics of Hepatitis C Infection (BioModels BIOMD0000000713).

Organism: Orthohepacivirus hominis; Homo sapiens
Publication: PMID 29652855
Annotated as: EFO:0003047